MNXR142740: DM C121mclPHA

Reaction: C12:1-Medium-chain length Polyhydroxyalkanoate. [side 1] = C12:1-Medium-chain length Polyhydroxyalkanoate. [side 2]
Mass and charge balanced. Transport between compartments.

The same reaction in each source database:
- BiGG DM_C121mclPHA_c (DM C121mclPHA): C12:1-Medium-chain length Polyhydroxyalkanoate. [model boundary] = C12:1-Medium-chain length Polyhydroxyalkanoate. [cytosol]
